Type: synthetic organic

Targets:
- COX-1 [PTGS1] (inhibitor, inhibition; pIC50 5.9; human; PMID 31436984)
- COX-2 [PTGS2] (inhibitor, inhibition; pIC50 6.4; human; PMID 31436984)
- epoxide hydrolase 2 [EPHX2] (inhibitor, inhibition; pKd 6.5; human; PMID 31436984)
- epoxide hydrolase 2 [EPHX2] (inhibitor, inhibition; pIC50 7.2; human; PMID 31436984)

Ligand: SWE101